EC 1.1.3.6: cholesterol oxidase (BRENDA) (part 1 of 11)
Reaction: cholesterol + O2 = cholest-5-en-3-one + H2O2
Class: Oxidoreductases > Acting on the CH-OH group of donors > With oxygen as acceptor
Synonyms: 3beta-hydroxy steroid oxidoreductase, 3beta-hydroxysteroid: oxygen oxidoreductase, 3beta-hydroxysteroid:oxygen oxidoreductase, 3beta-hydroxysterol oxidase, BsChOx, CgChoA, CHO, CHO-U, ChO3, ChoA, choBb, CHOD, ChoG, ChoL, cholesterol oxidase, cholesterol oxidase I, cholesterol oxidase II, cholesterol-O2 oxidoreductase, CHOLOX, choM, ChoM1, ChoM2, choP, ChoRI, ChoRII, ChoS, ChOx, CO, CO1, COase, COD, COD-B, COX, HCEO-forming enzyme, HMPREF0204_11499, oxidase, cholesterol, PimE, ShChOx, type I ChOx
MetaCyc pathways: cholesterol degradation to androstenedione I (cholesterol oxidase); methanol oxidation to formaldehyde IV
KEGG pathways: Methane metabolism; Microbial metabolism in diverse environments
BRENDA pathways: methane metabolism

Protein:
- Nocardia erythropolis, Pimelobacter simplex, Nocardia rhodochrous, Brevibacterium sterolicum, Streptomyces violascens, Streptomyces lavendulae, Corynebacterium cholesterolicum, Schizophyllum commune, Nocardia sp., Pseudomonas sp., Rhodococcus equi, Streptomyces sp., Streptomyces hygroscopicus, Comamonas testosteroni, Mycobacterium sp., Rhodococcus erythropolis, Streptomyces griseocarneus, Streptomyces lividans, Burkholderia cepacia, Burkholderia cepacia ST-200, Streptomyces sp. A19249, Brevibacterium sp., Pleurotus ostreatus, Chromobacterium sp. DS-1, Streptomyces coelicolor, Streptomyces natalensis, Mycobacterium tuberculosis, Cellulomonas sp., Arthrobacter sp., Rhodococcus rhodochrous, Pseudomonas spp., Streptoverticillum cholesterolicum, Pseudomonas fluorescens, Arthrobacter sp. IM79, Burkholderia pseudomallei, Pseudomonas aeruginosa, Pseudomonas sp. COX629, Streptomyces fradiae, Streptoverticillium cholesterolieum, uncultured Gammaproteobacteria bacterium, uncultured Gammaproteobacteria bacterium Y-134, Brevibacterium sp. M201008, Streptomyces sp. R-6, Bordetella sp., Bacillus pumilus, Bacillus pumilus W1, Serratia marcescens, Serratia marcescens W8, Streptomyces aegyptia, Streptomyces aegyptia NEAE 102, Castellaniella sp., Streptomyces sp. AKHSS, Streptomyces rimosus, Streptomyces rimosus MTCC 10792 [Smith 1977, Arima 1969, Smith 1974, Buckland 1974, Uwajima 1974, Tomioka 1976, Petrova 1979, Shirokane 1977, Smith 1975, Fukuda 1973, Abe 1983, Yoshimoto 1987, Uwajima 1978, Fukuyama 1979, Liu 1988, Lee 1989, Cheillan 1989, Bru 1989, Johnson 1991, Uwajima 1973, Brooks 1975, Smith 1976, Li 1993, Croteau 1996, Nishiya 1997]
- further papers [Gadda 1997, Pollegioni 1999a, Pollegioni 1999b, MacLachlan 2000, Motteront 2001, Doukyu 2001, Ghoshroy 1997, Kerenyi 1975, Aunpad 2002, Bokoch 2004, Yin 2002, Lin 2003, Toyama 2002, Basu 2006, Srisawasdi 2006, Caldinelli 2005, Singh 2007, Mahmoud 2007, Doukyu 2008, Park 2008, Nesbitt 2007, Mendes 2007, Oezer 2007, Brzostek 2007, Piubelli 2008]
- further papers [Srisawasdi 2008, Aparicio 2008, Lyubimov 2007, Caldinelli 2008, Parra 2007a, Vrielink 2009, Pollegioni 2009, Saxena 2010, Doukyu 2009, Volonte 2010, Xin 2011, Kojima 2013, Niwas 2013, Liu 2014, Niwas 2014, Klink 2013, Wali 2019, El-Naggar 2017, Szulc-Kielbik 2020, Devi 2020, Alapati 2020, Qin 2017b, Srivastava 2018, Parra 2007b]
- 3 forms; Nocardia rhodochrous [Cheetham 1982]
- ATCC 25544; Rhodococcus erythropolis [Sojo 2002]
- ATCC 25544, de novo enzyme synthesis is induced by cholesterol; Rhodococcus erythropolis [Sojo 1997]
- SFF34; Bacillus sp. (in: Bacteria), Bacillus sp. (in: Bacteria) SFF34 [Rhee 2002]
- ST-200; Pseudomonas sp., Pseudomonas sp. ST-200 [Doukyu 1998]
- Y-134; uncultured Gammaproteobacteria bacterium, uncultured Gammaproteobacteria bacterium Y-134 [Pollegioni 2009]
- from soil sample collected from effluent sediment of a steel plant in Barabanki (Uttar Pradesh, India); Streptomyces parvus, Streptomyces parvus 13647 J [Praveen 2011]
- high levels of ChOx activity, significant similarities to putative ChOxs encoded by Mycobacterium tuberculosis and Mycobacterium leprae; Rhodococcus equi [Pollegioni 2009]
- isolated from a soil sample collected from the riverside of the Yellow River in Jinan City, Shandong Province, China; Bordetella sp., Bordetella sp. B4 [Lin 2010]
- isolated from brackish water of the Chilika Lake at Odisha state of India; Rhodococcus sp., Rhodococcus sp. PKPD-CL [Kasabe 2015]
- isolated from milk; Enterococcus hirae, Enterococcus hirae Mil-31 [Yehia 2015]
- isolated from pre-treated soil sample collected from the agricultural fields of Northern India; Streptomyces sp. NCIM 5500 [Pathak 2015]
- isolated from tiger excreta; Bacillus subtilis [Kumari 2016]
- isolated from urban compost and dairy soil samples; Rhodococcus sp., Rhodococcus sp. COP 2 [Kaur 2015]
- nov. sp. ATCC21387; Brevibacterium sterolicum [Fujishiro 2002]
- probably identical with cholesterol decompositing Mycobacterium cholesterolicum; Mycobacterium sp. [Stadman 1953]
- renamed as Rhodococcus rhodochrous; Nocardia rhodochrous [Sojo 1997]
- solated from soil; Rhodococcus sp., Rhodococcus sp. GK1 [MacLachlan 2000]
- uncultured; gamma proteobacterium Y-134 [Isobe 2003a, Isobe 2003b]
- A0A0A1DJ35; Pimelobacter simplex [Qin 2017a]
- A0A3S4PHH6; Chryseobacterium gleum, Chryseobacterium gleum DSM 16776 [Reiss 2014]
- A7RA76; Streptomyces griseus [Doukyu 2009]
- BTH_I0619 (Q2T0X3); Burkholderia thailandensis [Doukyu 2009]
- Bxe_A0725 (Q13UN0); Paraburkholderia xenovorans [Doukyu 2009]
- C5II17; Rhodococcus sp., Rhodococcus sp. CECT 3014 [Fernandez de Las Heras 2011]
- cho (B5MGF8); Chromobacterium sp., Chromobacterium sp. DS-1, Chromobacterium sp. DS1 [Doukyu 2009, Sagermann 2010, Chernov 2017, Fazaeli 2019]
- choA (P12676); Streptomyces sp., Streptomyces sp. SA-COO [Kimberley Yue 1999, Lario 2003, Chen 2008, Bhattacharyya 2007, Lyubimov 2009, Golden 2014, Fazaeli 2018, Gadbery 2018, Harb 2017, Yu 2017]
- choA (P12676), Q55020; Streptomyces sp. [Doukyu 2009]
- choB (P22637); Brevibacterium sterolicum [Aparicio 2008, Pollegioni 2009, Doukyu 2009]
- choB (Q2I2N2); Brevibacterium sp. DGCDC-82 [Hao 2019]
- choB (Q2I2N2) (CCTCC M201008); Brevibacterium sp. DGCDC-82, Brevibacterium sp. DGCDC-82 CCTCC M201008 [Wang 2007]
- choD (P9WMV9); Mycobacterium tuberculosis, Mycobacterium tuberculosis H37Rv [Doukyu 2009, Szulc-Kielbik 2019]
- choG (A9QAE7); Rhodococcus erythropolis [Doukyu 2009]
- choL (A7LGL0); Streptomyces virginiae, Streptomyces virginiae IBL-14 [Li 2010]
- cu1318 (B1VGH1); Corynebacterium urealyticum, Corynebacterium urealyticum DSM 7109 [Doukyu 2009]
- H9NJ43, H9NJ52 (H9NJ43: isozyme ChoM1; H9NJ52: isozyme ChoM2; isolated from the environment, China); Mycolicibacterium neoaurum, Mycolicibacterium neoaurum JC-12 [Shao 2015]
- H9NJ43, H9NJ52 (H9NJ43: isozyme ChoM1; H9NJ52: isozyme ChoM2; several strains); Mycolicibacterium neoaurum [Yao 2013]
- NFA_43500 (Q5YRJ2); Nocardia farcinica, Nocardia farcinica IFM 10152 [Doukyu 2009]
- pimE (Q9EW96); Streptomyces natalensis [Doukyu 2009]
- Q157H4; Rhodococcus sp., Rhodococcus sp. PTCC 1633 [Ghasemian 2009]
- Q1HKZ6 (ATCC 19782 Q1HKZ6); Streptomyces luridus [Hejazi 2007b]
- Q1HKZ6 (fragment); Streptomyces luridus [Hejazi 2007a]
- Q56DL0; Arthrobacter sp. [Doukyu 2009]
- Q56DL0 (gene choF); Pimelobacter simplex, Pimelobacter simplex F2 [Chen 2006]
- Q59530; Mycobacterium leprae [Doukyu 2009]
- Q93H76; Streptomyces avermitilis [Doukyu 2009]
- Q93RE1; Burkholderia cepacia, Burkholderia cepacia ST-200 [Doukyu 2009]
- REQ_34910 (A0A3S5YA89); Rhodococcus equi, Rhodococcus equi 103S [Doukyu 2009]
- RER_04530 (C0ZNA9), RER_07350 (C0ZPW5); Rhodococcus erythropolis, Rhodococcus erythropolis PR4 [Doukyu 2020]
- SCO4781 (Q9L0H6); Streptomyces coelicolor [Doukyu 2009]
- X5IDD2; Pseudomonas aeruginosa, Pseudomonas aeruginosa PA157 [Doukyu 2015]

References:
[Smith 1977] Smith, A.G.; Brooks, C.J.W. The substrate specificity and stereochemistry, reversibility and inhibition of the 3-oxo steroid DELTA 4-DELTA 5-isomerase component of cholesterol oxidase (1977), Biochem. J., 167, 121-129.
[Cheetham 1982] Cheetham, P.S.J.; Dunnill, P.; Lilly, M.D. The characterization and interconversion of three forms of cholesterol oxidase extracted from Nocardia rhodochrous (1982), Biochem. J., 201, 515-521.
[Arima 1969] Arima, K.; Nagasawa, M.; Bae, M.; Tamura, G. Microbiol transformation of steroids. Part I. Decomposition of cholesterol by micro-organisms (1969), Agric. Biol. Chem., 33, 1636-1643.
[Smith 1974] Smith, A.G.; Brooks, C.J.W. Application of cholesterol oxidase in the analysis of steroids (1974), J. Chromatogr., 101, 373-378.
[Buckland 1974] Buckland, B.C.; Richmond, W.; Dunnill, P.; Lilly, M.D. The large scale isolation of intrcellular microbial enzymes: cholesterol oxidase from Nocardia (1974), Industrial Aspects of Biochemistry (Spencer, B. , ed. ) FEBS Amsterdam, 2, 65-79.
[Uwajima 1974] Uwajima, T.; Yagi, H.; Terado, O. Properties of crystalline 3beta-hydroxysteroid oxidase of Brevibacterium sterolicum (1974), Agric. Biol. Chem., 38, 1149-1156.
[Tomioka 1976] Tomioka, H.; Kagawa, M.; Nakamura, S. Some enzymatic properties of 3beta-hydroxysteroid oxidase produced by Streptomyces violascens (1976), J. Biochem., 79, 903-915.
[Petrova 1979] Petrova, L.Y.; Podsukhina, G.M.; Dikun, T.A.; Seleznava, A.A. Conditions for isolation of cholesterol oxidase from Actinomyces lavendulae mycelia (1979), Appl. Biochem. Microbiol., 15, 125-144.
[Shirokane 1977] Shirokane, J.; Nakamura, K.; Mizusawa, K. Purification and some properties of an extracellular 3-hydroxysteroid oxidase produced by Corynebacterium cholesterolicum (1977), J. Ferment. Technol., 55, 337-346.
[Smith 1975] Smith, A.G.; Brooks, C.J.W. Studies of the substrate specificity of cholesterol oxidase from Nocardia erythropolis in the oxidation of 3-hydroxy steroids (1975), Biochem. Soc. Trans., 3, 675-677.
[Fukuda 1973] Fukuda, H.; Kawakami, Y.; Nakamura, S. A method to screen anticholesterol substances produced by microbes and a new cholesterol oxidase produced by Streptomyces violascens (1973), Chem. Pharm. Bull., 21, 2057-2060.
[Abe 1983] Abe, T.; Nihira, T.; Tanaka, A.; Fukui, S. Influence of long-chain primary alcohols on cholesterol oxidase from Schizophyllum commune (1983), Biochim. Biophys. Acta, 749, 69-76.
[Yoshimoto 1987] Yoshimoto, T.; Ritani, A.; Ohwada, K.; Takahashi, K.; Kodera, Y.; Matsushima, A.; Saito, Y.; Inada, Y. Polyethylene glycol derivative-modified cholesterol oxidase soluble and active in benzene (1987), Biochem. Biophys. Res. Commun., 148, 876-882.
[Uwajima 1978] Uwajima, T.; Terada, O. On the kinetics of cholesterol oxidase from Brevibacterium sterolicum in the presence of detergents (1978), Agric. Biol. Chem., 42, 1453-1454.
[Fukuyama 1979] Fukuyama, M.; Miyake, Y. Purification and some properties of cholesterol oxidase from Schizophyllum commune with covalently bound flavin (1979), J. Biochem., 85, 1183-1193.
[Liu 1988] Liu, W.H.; Meng, M.H.; Chen, K.S. Purification and some properties of cholesterol oxidases produced by an inducible and a constitutive mutant of Arthrobacter simplex (1988), Agric. Biol. Chem., 52, 413-418.
[Lee 1989] Lee, S.; Rhee, H.; Tae, W.; Shin, J.; Park, B. Purification and characterization of cholesterol oxidase from Pseudomonas sp. and taxonomic study of the strain (1989), Appl. Microbiol. Biotechnol., 31, 542-546.
[Cheillan 1989] Cheillan, F.; Lafont, H.; Termine, E.; Fernandez, F.; Sauve, P.; Lesgards, G. Molecular characteristics of the cholesterol oxidase and factors influencing its activity (1989), Biochim. Biophys. Acta, 999, 233-238.
[Bru 1989] Bru, R.; Sanchez-Ferrer, A.; Garcia-Carmona, F. Characterization of cholesterol oxidase activity in AOT-isooctane reverse micelles and its dependence on micelle size (1989), Biotechnol. Lett., 11, 237-242.
[Johnson 1991] Johnson, T.L.; Somkuti, G.A. Isolation of cholesterol oxidases from Rhodococcus equi ATCC 33706 (1991), Biotechnol. Appl. Biochem., 13, 196-204.
[Uwajima 1973] Uwajima, T.; Yagi, H.; Nakamura, S.; Terada, O. Isolation and crystallization of extracellular 3beta-hydroxysteroid oxidase of Brevibacterium sterolicum nov. Sp. (1973), Agric. Biol. Chem., 37, 2345-2350.
[Brooks 1975] Brooks, C.J.W.; Smith, A.G. Cholesterol oxidase. Further studies of substrate specificity in relation to the analytical characterisation of steroids (1975), J. Chromatogr., 112, 499-511.
[Smith 1976] Smith, A.G.; Brooks, C.J.W. Cholesterol oxidases: properties and applications (1976), J. Steroid Biochem., 7, 705-713.
[Stadman 1953] Stadman, T.C.; Cherkes, A.; Anfinsen, C.B. Studies on the microbiological degradation of cholesterol (1953), J. Biol. Chem., 206, 511-523.
[Li 1993] Li, J.; Vrielink, A.; Brick, P.; Blow, D.M. Crystal structure of cholesterol oxidase complexed with a steroid substrate: implications for flavin adenine dinucleotide dependent alcohol oxidases (1993), Biochemistry, 32, 11507-11515.
[Croteau 1996] Croteau, N.; Vrielink, A. Crystallization and preliminary x-ray analysis of cholesterol oxidase from Brevibacterium sterolicum containing covalently bound FAD (1996), J. Struct. Biol., 116, 317-319.
[Nishiya 1997] Nishiya, Y.; Harada, N.; Teshima, S-i.; Yamahita, M.; Fuji, I.; Hirayama, N.; Murooka, Y. Improvement of thermal stability of Streptomyces cholesterol oxidase by random mutagenesis and a structural interpretation (1997), Protein Eng., 10, 231-235.
[Gadda 1997] Gadda, G.; Wels, G.; Pollegioni, L.; Zucchelli, S.; Amrosius, D.; Pilone, M.S.; Ghisla, S. Characterization of cholesterol oxidase from Streptomyces hygroscopicus and Brevibacterium sterolicum (1997), Eur. J. Biochem., 250, 369-376.
[Sojo 1997] Sojo, M.; Bru, R.; Lopez-Molina, D.; Garcia-Carmona, F.; Arguelles, J.C. Cell-linked and extracellular cholesterol oxidase activities from Rhodococcus erythropolis. Isolation and physiological characterization (1997), Appl. Microbiol. Biotechnol., 47, 583-589.
[Kimberley Yue 1999] Kimberley Yue, Q.; Kass, I.J.; Sampson, N.S.; Vrielink, A. Crystal structure determination of cholesterol oxidase from Streptomyces and structural characterization of key active site mutants (1999), Biochemistry, 38, 4277-4286.
[Pollegioni 1999a] Pollegioni, L.; Gadda, G.; Ambrosius, D.; Ghisla, S.; Pilone, M.S. Cholesterol oxidase from Streptomyces hycroscopicus and Brevibacterium sterolicum: effect of surfactants and organic solvents on activity (1999), Biotechnol. Appl. Biochem., 30, 27-33.
[Pollegioni 1999b] Pollegioni, L.; Wels, G.; Pilone, M.S.; Ghisla, S. Kinetic mechanisms of cholesterol oxidase from Streptomyces hygroscopicus and Brevibacterium sterolicum (1999), Eur. J. Biochem., 264, 140-151.
[MacLachlan 2000] MacLachlan, J.; Wotherspoon, A.T.L.; Ansell, R.O.; Brooks, C.J.W. Cholesterol oxidase: sources, physical properties and analytical applications (2000), J. Steroid Biochem. Mol. Biol., 72, 169-195.
[Motteront 2001] Motteront, L.; Pilonet, M.S.; Molla, G.; Ghisla, S.; Pollegioni, L. Cholesterol oxidase from Brevibacterium sterolicum (2001), J. Biol. Chem., 276, 18024-18030.
[Doukyu 2001] Doukyu, N.; Aono, R. Cloning, sequence analysis and expression of a gene encoding an organic solvent- and detergent-tolerant cholesterol oxidase of Burkholderia cepacia strain ST-200 (2001), Appl. Microbiol. Biotechnol., 57, 146-152.
[Ghoshroy 1997] Ghoshroy, K.B.; Zhu, W.; Sampson, N.S. Investigation of membrane disruption in the reaction catalyzed by cholesterol oxidase (1997), Biochemistry, 36, 6133-6140.
[Doukyu 1998] Doukyu, N.; Aono, R. Purification of extracellular cholesterol oxidase with high activity in the presence of organic solvents from Pseudomonas sp. strain ST-200 (1998), Appl. Environ. Microbiol., 64, 1929-1932.
[Kerenyi 1975] Kerenyi, G.; Szentirmai, A.; Natonek, M. Properties of delta5-3beta-hydroxysteroid oxidoreductase isolated from Streptomyces griseocarneus (1975), Acta Microbiol. Acad. Sci. Hung., 22, 487-496.
[Aunpad 2002] Aunpad, R.; Muench, S.P.; Baker, P.J.; Sedelnikova, S.; Panbangred, W.; Doukyu, N.; Aono, R.; Rice, D.W. Crystallization and preliminary X-ray crystallographic studies on the class II cholesterol oxidase from Burkholderia cepacia containing bound flavin (2002), Acta Crystallogr. Sect. D, 58, 2182-2183.
[Bokoch 2004] Bokoch, M.P.; Devadoss, A.; Palencsar, M.S.; Burgess, J.D. Steady-state oxidation of cholesterol catalyzed by cholesterol oxidase in lipid bilayer membranes on platinum electrodes (2004), Anal. Chim. Acta, 519, 47-55.
[Yin 2002] Yin, Y.; Liu, P.; Anderson, R.G.; Sampson, N.S. Construction of a catalytically inactive cholesterol oxidase mutant: investigation of the interplay between active site-residues glutamate 361 and histidine 447 (2002), Arch. Biochem. Biophys., 402, 235-242.
[Rhee 2002] Rhee, C.H.; Kim, K.P.; Park, H.D. Two novel extracellular cholesterol oxidases of Bacillus sp. isolated from fermented flatfish (2002), Biotechnol. Lett., 24, 1385-1389.
[Lin 2003] Lin, C.C.; Yang, M.C. Cholesterol oxidation using hollow fiber dialyzer immobilized with cholesterol oxidase: preparation and properties (2003), Biotechnol. Prog., 19, 361-364.
[Sojo 2002] Sojo, M.M.; Bru, R.R.; Garcia-Carmona, F.F. Rhodococcus erythropolis ATCC 25544 as a suitable source of cholesterol oxidase: cell-linked and extracellular enzyme synthesis, purification and concentration (2002), BMC Biotechnol., 2, 3.
[Fujishiro 2002] Fujishiro, K.; Uchida, H.; Shimokawa, K.; Nakano, M.; Sano, F.; Ohta, T.; Kayahara, N.; Aisaka, K.; Uwajima, T. Purification and properties of a new Brevibacterium sterolicum cholesterol oxidase produced by E. coli MM294/pnH10 (2002), FEMS Microbiol. Lett., 215, 243-248.
[Isobe 2003a] Isobe, K.; Shoji, K.; Nakanishi, Y.; Yokoe, M.; Wakao, N. Purification and some properties of cholesterol oxidase stable in detergents from gamma-Proteobacterium Y-134 (2003), J. Biosci. Bioeng., 95, 257-263.
[Isobe 2003b] Isobe, K.; Mori, N.; Wakao, N. The second cholesterol oxidase produced by gamma-Proteobacterium Y-134 (2003), J. Biosci. Bioeng., 96, 257-261.
[Lario 2003] Lario, P.I.; Sampson, N.; Vrielink, A. Sub-atomic resolution crystal structure of cholesterol oxidase: what atomic resolution crystallography reveals about enzyme mechanism and the role of the FAD cofactor in redox activity (2003), J. Mol. Biol., 326, 1635-1650.
[Toyama 2002] Toyama, M.; Yamashita, M.; Yoneda, M.; Zaborowski, A.; Nagato, M.; Ono, H.; Hirayama, N.; Murooka, Y. Alteration of substrate specificity of cholesterol oxidase from Streptomyces sp. by site-directed mutagenesis (2002), Protein Eng., 15, 477-484.
[Basu 2006] Basu, A.K.; Chattopadhyay, P.; Roychoudhuri, U.; Chakraborty, R. Development of cholesterol biosensor based on immobilized cholesterol esterase and cholesterol oxidase on oxygen electrode for the determination of total cholesterol in food samples (2006), Bioelectrochemistry, 70, 375-379.
[Srisawasdi 2006] Srisawasdi, P.; Jearanaikoon, P.; Wetprasit, N.; Sriwanthana, B.; Kroll, M.H.; Lolekha, P.H. Application of Streptomyces and Brevibacterium cholesterol oxidase for total serum cholesterol assay by the enzymatic kinetic method (2006), Clin. Chim. Acta, 372, 103-111.
[Chen 2006] Chen, Y.; Huang, H.; Cheng, Y.; Tang, T.; Liu, W. Expression of a cholesterol oxidase gene from Arthrobacter simplex in Escherichia coli and Pichia pastoris (2006), Enzyme Microb. Technol., 39, 854-860.
[Caldinelli 2005] Caldinelli, L.; Iametti, S.; Barbiroli, A.; Bonomi, F.; Fessas, D.; Molla, G.; Pilone, M.S.; Pollegioni, L. Dissecting the structural determinants of the stability of cholesterol oxidase containing covalently bound flavin (2005), J. Biol. Chem., 280, 22572-22581.
[Singh 2007] Singh, S.; Singhal, R.; Malhotra, B.D. Immobilization of cholesterol esterase and cholesterol oxidase onto sol-gel films for application to cholesterol biosensor (2007), Anal. Chim. Acta, 582, 335-343.
[Mahmoud 2007] Mahmoud, A.E.; Abdou, H.M.; Jwanny, E.W. Extracellular Pleurotus ostreatus cholesterol oxidase. Purification and characterization (2007), Adv. Food Sci., 29, 12-20.
[Hejazi 2007a] Hejazi, M.S.; Tabar, K.K.; Azarbaijani, R.; Nobar, L.Z. Cloning and sequencing of partial segment of cholesterol oxidase encoding gene from Streptomyces luridus (2007), Ann. Microbiol., 57, 259-263.
[Doukyu 2008] Doukyu, N.; Shibata, K.; Ogino, H.; Sagermann, M. Purification and characterization of Chromobacterium sp. DS-1 cholesterol oxidase with thermal, organic solvent, and detergent tolerance (2008), Appl. Microbiol. Biotechnol., 80, 59-70.
[Chen 2008] Chen, L.; Lyubimov, A.Y.; Brammer, L.; Vrielink, A.; Sampson, N.S. The binding and release of oxygen and hydrogen peroxide are directed by a hydrophobic tunnel in cholesterol oxidase (2008), Biochemistry, 47, 5368-5377.
[Wang 2007] Wang, L.; Wang, W. Coenzyme precursor-assisted expression of a cholesterol oxidase from Brevibacterium sp. in Escherichia coli (2007), Biotechnol. Lett., 29, 761-766.
[Park 2008] Park, M.S.; Kwon, B.; Shim, J.J.; Huh, C.S.; Ji, G.E. Heterologous expression of cholesterol oxidase in Bifidobacterium longum under the control of 16S rRNA gene promoter of bifidobacteria (2008), Biotechnol. Lett., 30, 165-172.
[Nesbitt 2007] Nesbitt, N.M.; Sampson, N.S. Antifungal tradecraft by cholesterol oxidase (2007), Chem. Biol., 14, 238-241.
[Mendes 2007] Mendes, M.V.; Recio, E.; Anton, N.; Guerra, S.M.; Santos-Aberturas, J.; Martin, J.F.; Aparicio, J.F. Cholesterol oxidases act as signaling proteins for the biosynthesis of the polyene macrolide pimaricin (2007), Chem. Biol., 14, 279-290.
[Oezer 2007] Oezer, B.C.; Oezyoeruek, H.; Celebi, S.S.; Yildiz, A. Amperometric enzyme electrode for free cholesterol determination prepared with cholesterol oxidase immobilized in poly(vinylferrocenium) film (2007), Enzyme Microb. Technol., 40, 262-265.
[Brzostek 2007] Brzostek, A.; Dziadek, B.; Rumijowska-Galewicz, A.; Pawelczyk, J.; Dziadek, J. Cholesterol oxidase is required for virulence of Mycobacterium tuberculosis (2007), FEMS Microbiol. Lett., 275, 106-112.
[Piubelli 2008] Piubelli, L.; Pedotti, M.; Molla, G.; Feindler-Boeckh, S.; Ghisla, S.; Pilone, M.S.; Pollegioni, L. On the oxygen reactivity of flavoprotein oxidases: An oxygen access tunnel and gate in Brevibacterium sterolicum cholesterol oxidase (2008), J. Biol. Chem., 283, 24738-24747.
[Srisawasdi 2008] Srisawasdi, P.; Chaichanajarernkul, U.; Teerakranjana, N.; Kroll, M.H. Implementation of cellulomonas cholesterol oxidase for total serum cholesterol determination by the endpoint method (2008), J. Clin. Lab. Anal., 22, 50-58.
[Bhattacharyya 2007] Bhattacharyya, S.; Stankovich, M.T.; Truhlar, D.G.; Gao, J. Combined quantum mechanical and molecular mechanical simulations of one- and two-electron reduction potentials of flavin cofactor in water, medium-chain acyl-CoA dehydrogenase, and cholesterol oxidase (2007), J. Phys. Chem. A, 111, 5729-5742.
[Aparicio 2008] Aparicio, J.F.; Martin, J.F. Microbial cholesterol oxidases: bioconversion enzymes or signal proteins? (2008), Mol. Biosyst., 4, 804-809.
[Lyubimov 2007] Lyubimov, A.Y.; Heard, K.; Tang, H.; Sampson, N.S.; Vrielink, A. Distortion of flavin geometry is linked to ligand binding in cholesterol oxidase (2007), Protein Sci., 16, 2647-2656.
[Caldinelli 2008] Caldinelli, L.; Iametti, S.; Barbiroli, A.; Fessas, D.; Bonomi, F.; Piubelli, L.; Molla, G.; Pollegioni, L. Relevance of the flavin binding to the stability and folding of engineered cholesterol oxidase containing noncovalently bound FAD (2008), Protein Sci., 17, 409-419.
[Parra 2007a] Parra, A.; Casero, E.; Pariente, F.; Vazquez, L.; Lorenzo, E. Cholesterol oxidase modified gold electrodes as bioanalytical devices (2007), Sens. Actuators B Chem., B124, 30-37.
[Vrielink 2009] Vrielink, A.; Ghisla, S. Cholesterol oxidase: biochemistry and structural features (2009), FEBS J., 276, 6826-6843.
[Pollegioni 2009] Pollegioni, L.; Piubelli, L.; Molla, G. Cholesterol oxidase: biotechnological applications (2009), FEBS J., 276, 6857-6870.
[Lyubimov 2009] Lyubimov, A.Y.; Chen, L.; Sampson, N.S.; Vrielink, A. A hydrogen-bonding network is important for oxidation and isomerization in the reaction catalyzed by cholesterol oxidase (2009), Acta Crystallogr. Sect. D, 65, 1222-1231.
[Saxena 2010] Saxena, U.; Goswami, P. Silk mat as bio-matrix for the immobilization of cholesterol oxidase (2010), Appl. Biochem. Biotechnol., 162, 1122-1131.
[Doukyu 2009] Doukyu, N. Characteristics and biotechnological applications of microbial cholesterol oxidases (2009), Appl. Microbiol. Biotechnol., 83, 825-837.
[Li 2010] Li, B.; Wang, W.; Wang, F.; Wei, D. Cholesterol oxidase ChoL is a critical enzyme that catalyzes the conversion of diosgenin to 4-ene-3-keto steroids in Streptomyces virginiae IBL-14 (2010), Appl. Microbiol. Biotechnol., 85, 1831-1838.
[Volonte 2010] Volonte, F.; Pollegioni, L.; Molla, G.; Frattini, L.; Marinelli, F.; Piubelli, L. Production of recombinant cholesterol oxidase containing covalently bound FAD in Escherichia coli (2010), BMC Biotechnol., 10, 33.
[Sagermann 2010] Sagermann, M.; Ohtaki, A.; Newton, K.; Doukyu, N. Structural characterization of the organic solvent-stable cholesterol oxidase from Chromobacterium sp. DS-1 (2010), J. Struct. Biol., 170, 32-40.
[Fernandez de Las Heras 2011] Fernandez de Las Heras, L.; Mascaraque, V.; Garcia Fernandez, E.; Navarro-Llorens, J.M.; Perera, J.; Drzyzga, O. ChoG is the main inducible extracellular cholesterol oxidase of Rhodococcus sp. strain CECT3014 (2011), Microbiol. Res., 166, 403-418.
[Ghasemian 2009] Ghasemian, A.; Yazdi, M.; Sepehrizadeh, Z.; Yazdi, Z.; Zarrini, G. Overexpression, one-step purification, and characterization of a type II cholesterol oxidase from a local isolate Rhodococcus sp. PTCC 1633 (2009), World J. Microbiol. Biotechnol., 25, 773-779.
[Xin 2011] Xin, Y.; Yang, H.; Xia, X.; Zhang, L.; Zhang, Y.; Tong, Y.; Chen, Y.; Wang, W. Expression and comparison of recombinant cholesterol oxidases (COD) in Escherichia coli with native cholesterol oxidase expressed in Brevibacterium sp (2011), Afr. J. Biotechnol., 10, 14968-14976.
[Praveen 2011] Praveen, V.; Srivastava, A.; Tripathi, C.K. Purification and characterization of the enzyme cholesterol oxidase from a new isolate of Streptomyces sp. (2011), Appl. Biochem. Biotechnol., 165, 1414-1426.
[Kojima 2013] Kojima, K.; Kobayashi, T.; Tsugawa, W.; Ferri, S.; Sode, K. Mutational analysis of the oxygen-binding site of cholesterol oxidase and its impact on dye-mediated dehydrogenase activity (2013), J. Mol. Catal. B, 88, 41-46.
[Yao 2013] Yao, K.; Wang, F.; Zhang, H.; Wei, D. Identification and engineering of cholesterol oxidases involved in the initial step of sterols catabolism in Mycobacterium neoaurum (2013), Metab. Eng., 15, 75-87.
[Lin 2010] Lin, Y.; Fu, J.; Song, X. Purification and characterization of an extracellular cholesterol oxidase from a Bordetella species (2010), Process Biochem., 45, 1563-1569.
[Niwas 2013] Niwas, R.; Singh, V.; Singh, R.; Tripathi, D.; Tripathi, C.K. Production, purification and characterization of cholesterol oxidase from a newly isolated Streptomyces sp. (2013), World J. Microbiol. Biotechnol., 29, 2077-2085.
[Golden 2014] Golden, E.; Karton, A.; Vrielink, A. High-resolution structures of cholesterol oxidase in the reduced state provide insights into redox stabilization (2014), Acta Crystallogr. Sect. D, 70, 3155-3166 .
[Kumari 2016] Kumari, L.; Kanwar, S.S. Purification and characterization of an extracellular cholesterol oxidase of Bacillus subtilis isolated from Tiger excreta (2016), Appl. Biochem. Biotechnol., 178, 353-367 .
[Reiss 2014] Reiss, R.; Faccio, G.; Thoeny-Meyer, L.; Richter, M. Cloning, expression and biochemical characterization of the cholesterol oxidase CgChoA from Chryseobacterium gleum (2014), BMC Biotechnol., 14, 46 .
[Yehia 2015] Yehia, H.M.; Hassanein, W.A.; Ibraheim, S.M. Purification and characterisation of the extracellular cholesterol oxidase enzyme from Enterococcus hirae (2015), BMC Microbiol., 15, 178 .
[Liu 2014] Liu, J.; Xian, G.; Li, M.; Zhang, Y.; Yang, M.; Yu, Y.; Lv, H.; Xuan, S.; Lin, Y.; Gao, L. Cholesterol oxidase from Bordetella species promotes irreversible cell apoptosis in lung adenocarcinoma by cholesterol oxidation (2014), Cell Death Dis., 5, e1372 .
[Kaur 2015] Kaur, S.; Kaur, H.; Prasad, B.; Prasher, M. Production and optimization of cholesterol oxidase from Rhodococcus species (2015), Int. J. Pharm. Pharm. Sci., 7, 265-268 .
[Niwas 2014] Niwas, R.; Singh, V.; Singh, R.; Pant, G.; Mitra, K.; Tripathi, C.K. Cholesterol oxidase production from entrapped cells of Streptomyces sp. (2014), J. Basic Microbiol., 54, 1233-1239 .
[Doukyu 2015] Doukyu, N.; Nihei, S. Cholesterol oxidase with high catalytic activity from Pseudomonas aeruginosa Screening, molecular genetic analysis, expression and characterization (2015), J. Biosci. Bioeng., 120, 24-30 .
[Shao 2015] Shao, M.; Rao, Z.; Zhang, X.; Xu, M.; Yang, T.; Li, H.; Xu, Z.; Yang, S. Bioconversion of cholesterol to 4-cholesten-3-one by recombinant Bacillus subtilis expressing choM gene encoding cholesterol oxidase from Mycobacterium neoaurum JC-12 (2015), J. Chem. Technol. Biotechnol., 90, 1811-1820 .
[Pathak 2015] Pathak, L.; Singh, V.; Niwas, R.; Osama, K.; Khan, S.; Haque, S.; Tripathi, C.K.; Mishra, B.N. Artificial intelligence versus statistical modeling and optimization of cholesterol oxidase production by using Streptomyces sp. (2015), PLoS ONE, 10, e0137268 .
[Klink 2013] Klink, M.; Brzezinska, M.; Szulc, I.; Brzostek, A.; Kielbik, M.; Sulowska, Z.; Dziadek, J. Cholesterol oxidase is indispensable in the pathogenesis of Mycobacterium tuberculosis (2013), PLoS ONE, 8, e73333 .
[Kasabe 2015] Kasabe, P.J.; Mali, G.T.; Dandge, P.B. Assessment of alkaline cholesterol oxidase purified from Rhodococcus sp. PKPD-CL for its halo tolerance, detergent and organic solvent stability (2015), Protein Expr. Purif., 116, 30-41 .
[Fazaeli 2018] Fazaeli, A.; Golestani, A.; Lakzaei, M.; Rasi Varaei, S.S.; Aminian, M. Expression optimization of recombinant cholesterol oxidase in Escherichia coli and its purification and characterization (2018), AMB Express, 8, 183 .
[Hejazi 2007b] Hejazi, M.S.; Tabar, K.K.; Azarbaijani, R.; Nobar, L.Z. Cloning and sequencing of partial segment of cholesterol oxidase encoding gene from Streptomyces luridus (2007), Ann. Microbiol., 57, 259-263 .
[Gadbery 2018] Gadbery, J.E.; Sampson, N.S. Use of an isotope-coded mass tag (ICMT) method to determine the orientation of cholesterol oxidase on model membranes (2018), Biochemistry, 57, 5370-5378 .
[Wali 2019] Wali, H.; Rehman, F.U.; Umar, A.; Ahmed, S. Cholesterol degradation and production of extracellular cholesterol oxidase from Bacillus pumilus W1 and Serratia marcescens W8 (2019), BioMed Res. Int., 2019, 1359528 .
[El-Naggar 2017] El-Naggar, N.E.; Deraz, S.F.; Soliman, H.M.; El-Deeb, N.M.; El-Shweihy, N.M. Purification, characterization and amino acid content of cholesterol oxidase produced by Streptomyces aegyptia NEAE 102 (2017), BMC Microbiol., 17, 76 .
[Szulc-Kielbik 2020] Szulc-Kielbik, I.; Brzostek, A.; Gatkowska, J.; Kielbik, M.; Klink, M. Determination of in vitro and in vivo immune response to recombinant cholesterol oxidase from Mycobacterium tuberculosis (2020), Immunol. Lett., 228, 103-111 .
[Hao 2019] Hao, M.; Fan, G.; Zhang, Y.; Xin, Y.; Zhang, L. Preparation and characterization of copper-Brevibacterium cholesterol oxidase hybrid nanoflowers (2019), Int. J. Biol. Macromol., 126, 539-548 .
[Devi 2020] Devi, S.; Sharma, B.; Kumar, R.; Singh Kanwar, S. Purification, characterization, and biological cytotoxic activity of the extracellular cholesterol oxidase produced by Castellaniella sp. COX (2020), J. Basic Microbiol., 60, 253-267 .
[Chernov 2017] Chernov, K.G.; Neuvonen, M.; Brock, I.; Ikonen, E.; Verkhusha, V.V. Introducing inducible fluorescent split cholesterol oxidase to mammalian cells (2017), J. Biol. Chem., 292, 8811-8822 .
[Szulc-Kielbik 2019] Szulc-Kielbik, I.; Kielbik, M.; Przygodzka, P.; Brzostek, A.; Dziadek, J.; Klink, M. Mycobacterium tuberculosis requires cholesterol oxidase to disrupt TLR2 signalling in human macrophages (2019), Mediators Inflamm., 2019, 2373791 .
[Fazaeli 2019] Fazaeli, A.; Golestani, A.; Lakzaei, M.; Rasi Varaei, S.S.; Aminian, M. Expression optimization, purification, and functional characterization of cholesterol oxidase from Chromobacterium sp. DS1 (2019), PLoS ONE, 14, e0212217 .
[Doukyu 2020] Doukyu, N.; Ishikawa, M. Cholesterol oxidase from Rhodococcus erythropolis with high specificity toward beta-cholestanol and pytosterols (2020), PLoS ONE, 15, e0241126 .
[Alapati 2020] Alapati, K.; Handanahal, S. Characterization of cholesterol oxidase from a marine Streptomyces sp. and its cytotoxicity (2020), Process Biochem., 89, 175-185 .
[Qin 2017a] Qin, H.M.; Wang, J.W.; Guo, Q.; Li, S.; Xu, P.; Zhu, Z.; Sun, D.; Lu, F. Refolding of a novel cholesterol oxidase from Pimelobacter simplex reveals dehydrogenation activity (2017), Protein Expr. Purif., 139, 1-7 .
[Harb 2017] Harb, L.H.; Arooj, M.; Vrielink, A.; Mancera, R.L. Computational site-directed mutagenesis studies of the role of the hydrophobic triad on substrate binding in cholesterol oxidase (2017), Proteins, 85, 1645-1655 .
[Qin 2017b] Qin, H.M.; Zhu, Z.; Ma, Z.; Xu, P.; Guo, Q.; Li, S.; Wang, J.W.; Mao, S.; Liu, F.; Lu, F. Rational design of cholesterol oxidase for efficient bioresolution of cholestane skeleton substrates (2017), Sci. Rep., 7, 16375 .
[Yu 2017] Yu, L.J.; Golden, E.; Chen, N.; Zhao, Y.; Vrielink, A.; Karton, A. Computational insights for the hydride transfer and distinctive roles of key residues in cholesterol oxidase (2017), Sci. Rep., 7, 17265 .
[Srivastava 2018] Srivastava, A.; Singh, V.; Haque, S.; Pandey, S.; Mishra, M.; Jawed, A.; Shukla, P.K.; Singh, P.K.; Tripathi, C.K.M. Response surface methodology-genetic algorithm based medium optimization, purification, and characterization of cholesterol oxidase from Streptomyces rimosus (2018), Sci. Rep., 8, 10913 .
[Parra 2007b] Parra, A.; Casero, E.; Pariente, F.; Vazquez, L.; Lorenzo, E. Cholesterol oxidase modified gold electrodes as bioanalytical devices (2007), Sens. Actuators B Chem., B124, 30-37 .